pentasodium tripolyphosphate (cpd30719) in ModelSEED biochemistry

Formed in:
- pentasodium tripolyphosphate [inside] <=> pentasodium tripolyphosphate [outside] (rxn39179)